NRP1+PLXND1
Organism: Homo sapiens

Ligands in cell-cell communication lists:
1. SEMA3C (Semaphorin-3C): listed by ICELLNET v2; Semaphorin; PMID 26194913